Mercuric Chloride
Ovis aries, Comparative Toxicogenomics Database, MeSH D008627

Mercuric Chloride affects the localization of protein:
- ITGAM (PMID 11169206)
